Relations of Homo sapiens DLG2 in Comparative Toxicogenomics Database, through Pathway Commons
Pathway Commons computed the links between genes from records about chemicals. Many just mean that two genes share a chemical or a treatment in the cited papers.

DLG2 has its expression controlled by PIK3CA [PMID 20453058].
DLG2 is affected by 17beta-hydroxy-5alpha-androstan-3-one [PMID 29581250]; 4,4'-sulfonyldiphenol [PMID 31601247]; Aflatoxin B2 alpha [PMID 30157460]; CGP 52608 [PMID 28238834]; Nor-9-carboxy-delta9-THC [PMID 30521419]; O-methyleugenol [PMID 32234424]; aflatoxin B1 [PMID 27153756, 30157460, 32234424]; atrazine [PMID 22378314]; benzatropine [PMID 34122009]; benzo[a]pyrene [PMID 22316170, 27901495, 30157460]; benzo[e]pyrene [PMID 30157460]; bisphenol A [PMID 31601247]; cadmium atom [PMID 35301059]; cannabidiol [PMID 34122009]; clozapine [PMID 34122009]; cyclosporin A [PMID 27989131]; fulvestrant [PMID 31601247]; gemcitabine [PMID 17039268]; haloperidol [PMID 34122009]; lead(0) [PMID 28903495]; malathion [PMID 37047231]; methapyrilene [PMID 30157460]; nickel atom [PMID 24768652, 25583101]; perfluorohexanesulfonic acid [PMID 25812627]; perfluorononanoic acid [PMID 25812627].
DLG2 is affected by perfluorooctane-1-sulfonic acid [PMID 25812627]; perfluorooctanoic acid [PMID 25812627]; prothioconazole [PMID 35048155]; sodium arsenite [PMID 28589171]; sunitinib [PMID 31533062]; urethane [PMID 28818685]; valproic acid [PMID 17292431, 17963808, 23527032, 25979313].
DLG2 is in a complex with RORA.